Regulog: GabR - Enterobacteriales
Species: Enterobacteriales
Database: RegPrecise 3
Biological process: Gamma-aminobutyrate utilization
Effector: Gamma-aminobutyric acid
Regulator family: GntR/MocR
Regulator type: Transcription factor
Genomes: Yersinia pestis KIM (4 genes); Erwinia carotovora subsp. atroseptica SCRI1043 (2 genes); Klebsiella pneumoniae subsp. pneumoniae MGH 78578 (1 genes); Serratia proteamaculans 568 (2 genes); Erwinia amylovora ATCC 49946 (4 genes)
Most common sites: TTGGCACC-(14)-TTGGCACT-(7)-AGGGCGAC, GTGGATCC-(15)-CTGGCACT-(7)-AGAACCAT, TTGGATCC-(15)-TTGGTACT-(7)-AGGGCCAA, TTGGATCC-(15)-CTGGCTCT-(7)-AGGGCCAC, TTGGTTCC-(15)-CTGGCTCT-(7)-AAAACCCC

Regulated gene orthologs, most conserved first:
- gabT (Gamma-aminobutyrate:alpha-ketoglutarate aminotransferase (EC 2.6.1.19)): 5 of 5 genomes (y1390, ECA2053, KPN_03825, Spro_4306, EAM_2305)
- gbtD (Predicted gamma-aminobutyrate ABC transporter, periplasmic binding protein): 2 of 5 genomes (y1391, EAM_2306)
- gbtB (Predicted gamma-aminobutyrate ABC transporter, permease component): 2 of 5 genomes (y1392, EAM_2307)
- gbtC (Predicted gamma-aminobutyrate ABC transporter, permease component): 2 of 5 genomes (y1393, EAM_2308)
- gabD (Succinate-semialdehyde dehydrogenase [NADP+] (EC 1.2.1.16)): 1 of 5 genomes (ECA2054)
